MNXR159438: Lysophosphatidylethanolamine hydrolase (22:6(4Z,7Z,10Z,13Z,16Z,19Z))

Reaction: 1-22:6(4Z,7Z,10Z,13Z,16Z,19Z)-2-lysophosphatidylethanolamine (MNXM1091658) + H2O (WATER) = glycerophosphatidylethanolamine (MNXM1364224) + (4Z,7Z,10Z,13Z,16Z,19Z)-docosahexaenoate (MNXM7161)
Not balanced or not checked.

The same reaction in each source database:
- BiGG LPEH2264Z7Z10Z13Z16Z19Z_sn1_c (Lysophosphatidylethanolamine hydrolase (22:6(4Z,7Z,10Z,13Z,16Z,19Z))): Sn-Glycero-3-phosphoethanolamine + H+ + Cervonic acid, C22:6 n-3 = H2O H2O + 1-22:6(4Z,7Z,10Z,13Z,16Z,19Z)-2-lysophosphatidylethanolamine
